cyanoginosin-LA
Homo sapiens, Comparative Toxicogenomics Database, MeSH C049865

Cyanoginosin-LA results in increased secretion of protein:
- CXCL8 (PMID 18405933)

Effects on cell and tissue processes:
- [cyanoginosin-LA results in increased positive regulation of reactive oxygen species biosynthetic process] which results in increased abundance of Reactive Oxygen Species, in Neutrophils, Cells, Cultured (PMID 18405933)
